adra2da (ZFIN:ZDB-GENE-021010-4)
Organism: Danio rerio
Type: Gene Ontology causal activity model

Annotated activities:
- adra2da has alpha2-adrenergic receptor activity [PMID 12949138]
Other statements:
- adra2da (located in plasma membrane) [PMID 12949138]